EC 4.1.3.17: 4-hydroxy-4-methyl-2-oxoglutarate aldolase

Other names: 4-carboxy-4-hydroxy-2-oxoadipate aldolase; 4-hydroxy-4-methyl-2-oxoglutarate pyruvate-lyase; CHA aldolase; HMG aldolase
Class: Lyases (EC 4.-.-.-) > Carbon-carbon lyases (EC 4.1.-.-) > Oxo-acid-lyases (EC 4.1.3.-)
Reaction catalysed:
- 4-hydroxy-4-methyl-2-oxoglutarate = 2 pyruvate
- 2-hydroxy-4-oxobutane-1,2,4-tricarboxylate = oxaloacetate + pyruvate
Rhea reactions: 4-hydroxy-4-methyl-2-oxoglutarate = 2 pyruvate (RHEA:22748); 2-hydroxy-4-oxobutane-1,2,4-tricarboxylate = oxaloacetate + pyruvate (RHEA:28935)
Comments:
- This enzyme participates in the degradation of protocatechuate (via the meta-cleavage pathway), phthalate, syringate and gallate.
- The enzyme from Pseudomonas ochraceae can also cleave 4-hydroxy-2-oxoglutarate to glyoxylate and pyruvate, and also catalyzes the reaction of EC 4.1.1.3.
Cofactors recorded on its proteins: a divalent metal cation (93), Mg(2+) (6), Co(2+) (4), Zn(2+) (4), Mn(2+) (2), Fe(2+) (2), Ni(2+) (2)
Pathways recorded on its proteins:
- Secondary metabolite biosynthesis (2)
- Secondary metabolite metabolism; lignin degradation (1)

Swiss-Prot proteins (101 in 97 organisms):
- Acinetobacter baylyi (strain ATCC 33305 / BD413 / ADP1): ACIAD1391 (Q6FCF4)
- Albidiferax ferrireducens (strain ATCC BAA-621 / DSM 15236 / T118) (Rhodoferax ferrireducens): Rfer_1955 (Q21X23)
- Alcanivorax borkumensis (strain ATCC 700651 / DSM 11573 / NCIMB 13689 / SK2): ABO_1245 (Q0VQ55)
- Alkalilimnicola ehrlichii (strain ATCC BAA-1101 / DSM 17681 / MLHE-1): Mlg_1172 (Q0A9G6)
- Arabidopsis thaliana (Mouse-ear cress): At3g02770 (Q9M8R9), At5g16450 (Q9FFE0), At5g56260 (Q9FH13)
- Aromatoleum aromaticum (strain DSM 19018 / LMG 30748 / EbN1) (Azoarcus sp. (strain EbN1)): AZOSEA25360 (Q5P203)
- Azotobacter vinelandii (strain DJ / ATCC BAA-1303): Avin_23290 (C1DHC2)
- Bacillus anthracis: BA_3368 (Q81N49)
- Bacillus cereus (strain ATCC 10987 / NRS 248): BCE_3327 (Q734S7)
- Bacillus cereus (strain ZK / E33L): BCE33L3012 (Q638R8)
- Burkholderia mallei (strain ATCC 23344): BMA1593 (Q62J86)
- Burkholderia mallei (strain NCTC 10229): BMA10229_A3218 (A2SB35)
- Burkholderia mallei (strain NCTC 10247): BMA10247_1368 (A3MKY3)
- Burkholderia mallei (strain SAVP1): BMASAVP1_A2095 (A1V5A8)
- Burkholderia multivorans (strain ATCC 17616 / 249): Bmul_1223 (A9AHQ6)
- Burkholderia pseudomallei (strain 1106a): BURPS1106A_2531 (A3NWR9)
- Burkholderia pseudomallei (strain 1710b): BURPS1710b_2618 (Q3JQZ3)
- Burkholderia pseudomallei (strain 668): BURPS668_2477 (A3NAY8)
- Burkholderia pseudomallei (strain K96243): BPSL2194 (Q63SX7)
- Burkholderia thailandensis (strain ATCC 700388 / DSM 13276 / CCUG 48851 / CIP 106301 / E264): BTH_I1992 (Q2SX33)
- Chaetomium globosum (strain ATCC 6205 / CBS 148.51 / DSM 1962 / NBRC 6347 / NRRL 1970) (Soil fungus): cghB (Q2HBN5)
- Chromobacterium violaceum (strain ATCC 12472 / DSM 30191 / JCM 1249 / CCUG 213 / NBRC 12614 / NCIMB 9131 / NCTC 9757 / MK): CV_1640 (Q7NXI6)
- Corynebacterium efficiens (strain DSM 44549 / YS-314 / AJ 12310 / JCM 11189 / NBRC 100395): CE0987 (Q8FQY0)
- Corynebacterium glutamicum (strain ATCC 13032 / DSM 20300 / JCM 1318 / BCRC 11384 / CCUG 27702 / LMG 3730 / NBRC 12168 / NCIMB 10025 / NRRL B-2784 / 534): Cgl0925 (Q8NRW6)
- Corynebacterium jeikeium (strain K411): jk0900 (Q4JVU3)
- Cupriavidus necator (strain ATCC 17699 / DSM 428 / KCTC 22496 / NCIMB 10442 / H16 / Stanier 337) (Ralstonia eutropha): H16_A2230 (Q0K9J4)
- Cupriavidus pinatubonensis (strain JMP 134 / LMG 1197) (Cupriavidus necator (strain JMP 134)): Reut_A1963 (Q46ZV6)
- Cupriavidus taiwanensis (strain DSM 17343 / BCRC 17206 / CCUG 44338 / CIP 107171 / LMG 19424 / R1) (Ralstonia taiwanensis (strain LMG 19424)): RALTA_A1769 (B3R2J3)
- Dechloromonas aromatica (strain RCB): Daro_3096 (Q47BF5)
- Deinococcus radiodurans (strain ATCC 13939 / DSM 20539 / JCM 16871 / CCUG 27074 / LMG 4051 / NBRC 15346 / NCIMB 9279 / VKM B-1422 / R1): DR_0859 (Q9RW10)
- Ectopseudomonas mendocina (strain ymp) (Pseudomonas mendocina): Pmen_2087 (A4XU32)
- Hahella chejuensis (strain KCTC 2396): HCH_02125 (Q2SK70)
- Halalkalibacterium halodurans (strain ATCC BAA-125 / DSM 18197 / FERM 7344 / JCM 9153 / C-125) (Bacillus halodurans): BH1938 (Q9KBI9)
- Halorhodospira halophila (strain DSM 244 / SL1) (Ectothiorhodospira halophila (strain DSM 244 / SL1)): Hhal_0465 (A1WU91)
- Hapsidospora irregularis: tasA (A0A0F7GG11)
- Laribacter hongkongensis (strain HLHK9): LHK_01472 (C1D7M1)
- Marinomonas sp. (strain MWYL1): Mmwyl1_2071 (A6VX14)
- Methylococcus capsulatus (strain ATCC 33009 / NCIMB 11132 / Bath): MCA1813 (Q607E7)
- Mycobacterium avium (strain 104): MAV_0174 (A0Q981)
- Mycobacterium bovis (strain ATCC BAA-935 / AF2122/97): BQ2027_MB3883 (P0A667)
- Mycobacterium bovis (strain BCG / Pasteur 1173P2): BCG_3916 (A1KQI8)
- Mycobacterium bovis (strain BCG / Tokyo 172 / ATCC 35737 / TMC 1019): JTY_3918 (C1AIV9)
- Mycobacterium leprae (strain Br4923): MLBr00066 (B8ZTT3)
- Mycobacterium leprae (strain TN): ML0066 (Q9CDD2)
- Mycobacterium sp. (strain JLS): Mjls_5435 (A3Q7S1)
- Mycobacterium sp. (strain KMS): Mkms_5144 (A1UNC5)
- Mycobacterium sp. (strain MCS): Mmcs_5056 (Q1B1S4)
- Mycobacterium tuberculosis (strain ATCC 25177 / H37Ra): MRA_3893 (A5U9I2)
- Mycobacterium tuberculosis (strain ATCC 25618 / H37Rv): rraA (P9WGY3)
- Mycobacterium tuberculosis (strain CDC 1551 / Oshkosh): rraA (P9WGY2)
- Mycolicibacterium gilvum (strain PYR-GCK) (Mycobacterium gilvum (strain PYR-GCK)): Mflv_1124 (A4T3Z0)
- Mycolicibacterium paratuberculosis (strain ATCC BAA-968 / K-10) (Mycobacterium paratuberculosis): MAP_0181c (Q745I2)
- Mycolicibacterium smegmatis (strain ATCC 700084 / mc(2)155) (Mycobacterium smegmatis): rraA (A0R664)
- Mycolicibacterium vanbaalenii (strain DSM 7251 / JCM 13017 / BCRC 16820 / KCTC 9966 / NRRL B-24157 / PYR-1) (Mycobacterium vanbaalenii): Mvan_5682 (A1TGZ7)
- Nocardia farcinica (strain IFM 10152): NFA_1040 (Q5Z3P5)
- Paraburkholderia phymatum (strain DSM 17167 / CIP 108236 / LMG 21445 / STM815) (Burkholderia phymatum): Bphy_1374 (B2JIG2)
- Paraburkholderia phytofirmans (strain DSM 17436 / LMG 22146 / PsJN) (Burkholderia phytofirmans): Bphyt_2492 (B2SXN2)
- Paraburkholderia xenovorans (strain LB400): Bxeno_A2772 (Q13X79)
- Photobacterium profundum (strain SS9): PBPRA0549 (Q6LUQ3)
- Pseudomonas aeruginosa (strain ATCC 15692 / DSM 22644 / CIP 104116 / JCM 14847 / LMG 12228 / 1C / PRS 101 / PAO1): PA1772 (Q9I2W7)
- Pseudomonas aeruginosa (strain LESB58): PLES_35571 (B7VBA7)
- Pseudomonas aeruginosa (strain UCBPP-PA14): PA14_41640 (Q02KR3)
- Pseudomonas entomophila (strain DSM 28517 / CCUG 61470 / CECT 7985 / L48): PSEEN1744 (Q1ICM4)
- Pseudomonas fluorescens: Q9S4U0
- Pseudomonas fluorescens (strain ATCC BAA-477 / NRRL B-23932 / Pf-5): PFL_1871 (Q4KFJ3)
- Pseudomonas fluorescens (strain Pf0-1): Pfl01_1772 (Q3KFE1)
- Pseudomonas fluorescens (strain SBW25): PFLU_4617 (C3K0T6)
- Pseudomonas paraeruginosa (strain DSM 24068 / PA7) (Pseudomonas aeruginosa (strain PA7)): PSPA7_3534 (A6V753)
- Pseudomonas putida (strain ATCC 47054 / DSM 6125 / CFBP 8728 / NCIMB 11950 / KT2440): galC (Q88JX9), PP_2084 (Q88L51)
- Pseudomonas putida (strain ATCC 700007 / DSM 6899 / JCM 31910 / BCRC 17059 / LMG 24140 / F1): Pput_1361 (A5W059), Pput_3656 (A5W6M0)
- Pseudomonas putida (strain GB-1): PputGB1_1595 (B0KG79)
- Pseudomonas putida (strain W619): PputW619_1602 (B1J596)
- Pseudomonas savastanoi pv. phaseolicola (strain 1448A / Race 6) (Pseudomonas syringae pv. phaseolicola (strain 1448A / Race 6)): PSPPH_2063 (Q48JZ3)
- Pseudomonas straminea (Phytopseudomonas straminea): proA (Q9AQI0)
- Pseudomonas syringae pv. syringae (strain B728a): Psyr_2092 (Q4ZUN7)
- Pseudomonas syringae pv. tomato (strain ATCC BAA-871 / DC3000): PSPTO_2294 (Q883Q6)
- Ralstonia nicotianae (strain ATCC BAA-1114 / GMI1000) (Ralstonia solanacearum): RSc1354 (Q8XZP1)
- Rhodospirillum centenum (strain ATCC 51521 / SW): RC1_2349 (B6IPN3)
- Saccharomyces cerevisiae (strain ATCC 204508 / S288c) (Baker's yeast): YER010C (P40011)
- Saccharopolyspora erythraea (strain ATCC 11635 / DSM 40517 / JCM 4748 / NBRC 13426 / NCIMB 8594 / NRRL 2338): SACE_2149 (A4FBN0)
- Shewanella oneidensis (strain ATCC 700550 / JCM 31522 / CIP 106686 / LMG 19005 / NCIMB 14063 / MR-1): SO_2567 (Q8EE23)
- Sphingobium sp. (strain NBRC 103272 / SYK-6): ligK (G2IQQ8)
- Stutzerimonas stutzeri (strain A1501) (Pseudomonas stutzeri): PST_2040 (A4VL60)
- Thermus thermophilus (strain ATCC 27634 / DSM 579 / HB8): TTHA1322 (Q5SIP7)
- Thermus thermophilus (strain ATCC BAA-163 / DSM 7039 / HB27): TT_C0958 (Q72J23)
- Thioalkalivibrio sulfidiphilus (strain HL-EbGR7): Tgr7_2551 (B8GM40)
- Vibrio cholerae serotype O1 (strain ATCC 39315 / El Tor Inaba N16961): VC_2366 (Q9KPK1)
- Vibrio parahaemolyticus serotype O3:K6 (strain RIMD 2210633): VP0492 (Q87SD2)
- Vibrio vulnificus (strain CMCP6): VV1_0547 (Q8DEP0)
- Vibrio vulnificus (strain YJ016): VV0648 (Q7MNR7)
- Xanthomonas campestris pv. campestris (strain 8004): XC_1480 (Q4UWM5)
- Xanthomonas campestris pv. campestris (strain ATCC 33913 / DSM 3586 / NCPPB 528 / LMG 568 / P 25): XCC2637 (Q8P7H4)
- Xanthomonas campestris pv. campestris (strain B100): xcc-b100_1525 (B0RQZ0)
- Xanthomonas citri pv. citri (strain 306): XAC2807 (Q8PIT8)
- Xanthomonas euvesicatoria pv. vesicatoria (strain 85-10) (Xanthomonas campestris pv. vesicatoria): XCV2968 (Q3BRB4)
- Xanthomonas oryzae pv. oryzae (strain MAFF 311018): XOO1443 (Q2P5H9)
- Xanthomonas oryzae pv. oryzae (strain PXO99A): PXO_04832 (B2SSI8)
